Pathway: UDP-N-acetyl-alpha-D-glucosamine biosynthesis
Organism: Bacillus cereus (strain ATCC 14579 / DSM 31 / CCUG 7414 / JCM 2152 / NBRC 15305 / NCIMB 9373 / NCTC 2599 / NRRL B-3711)

Class: Nucleotide-sugar biosynthesis

Sub-pathway: N-acetyl-alpha-D-glucosamine 1-phosphate from alpha-D-glucosamine 6-phosphate (route II)
Step 2 of 2: Bifunctional protein GlmU, gene glmU (BC_0054), UniProt Q81J98, EC 2.7.7.23, 2.3.1.157
  alpha-D-glucosamine 1-phosphate + acetyl-CoA = N-acetyl-alpha-D-glucosamine 1-phosphate + CoA + H(+) [RHEA:13725]
  N-acetyl-alpha-D-glucosamine 1-phosphate + UTP + H(+) = UDP-N-acetyl-alpha-D-glucosamine + diphosphate [RHEA:13509]
  Cofactors: Mg(2+)
  Location: Cytoplasm
  Evidence for the pathway: by sequence model

Sub-pathway: UDP-N-acetyl-alpha-D-glucosamine from N-acetyl-alpha-D-glucosamine 1-phosphate
Step 1 of 1: Bifunctional protein GlmU, gene glmU (BC_0054), UniProt Q81J98, EC 2.7.7.23, 2.3.1.157
  alpha-D-glucosamine 1-phosphate + acetyl-CoA = N-acetyl-alpha-D-glucosamine 1-phosphate + CoA + H(+) [RHEA:13725]
  N-acetyl-alpha-D-glucosamine 1-phosphate + UTP + H(+) = UDP-N-acetyl-alpha-D-glucosamine + diphosphate [RHEA:13509]
  Cofactors: Mg(2+)
  Location: Cytoplasm
  Function: Catalyzes the last two sequential reactions in the de novo biosynthetic pathway for UDP-N-acetylglucosamine (UDP-GlcNAc). The C-terminal domain catalyzes the transfer of acetyl group from acetyl coenzyme A to glucosamine-1-phosphate (GlcN-1-P) to produce N-acetylglucosamine-1-phosphate (GlcNAc-1-P), which is converted into UDP-GlcNAc by the transfer of uridine 5-monophosphate (from uridine 5-triphosphate), a reaction catalyzed by the N-terminal domain.
  Evidence for the pathway: by sequence model
